Reaction: Uracil + FMN-N5-peroxide <=> Ureidoacrylate + FMN-N5-oxide
KEGG reaction R12545

[Equation]
Uracil + FMN-N5-peroxide <=> Ureidoacrylate + FMN-N5-oxide

[Compounds]
- Uracil (C00106, C4H4N2O2)
- Ureidoacrylate (C20254, C4H6N2O3)
- FMN-N5-oxide (C22238, C17H21N4O10P)
- FMN-N5-peroxide (C22379, C17H23N4O11P)

[Substrate-product pairs]
- Uracil / Ureidoacrylate (RC03557)

[Enzymes]
- pyrimidine oxygenase (EC 1.14.99.46)

[Comment]
- the second step of three-step reaction (see R12544, R12756+R12545+R12539)
